EC 3.4.21.25: cucumisin (BRENDA) (part 2 of 2)
Reaction: hydrolysis of proteins with broad specificity

Protein in Cucumis trigonus: Kachri fruit, Cucumis trigonus Roxburghi [Asif-Ullah 2006]
Substrates and products in Cucumis trigonus: casein + H2O -> ? [Asif-Ullah 2006]; peptidyl-p-nitroanilide + H2O -> p-nitroaniline + peptide [Asif-Ullah 2006]; Suc-Ala-Ala-Ala-p-nitroanilide + H2O -> Suc-Ala-Ala-Ala + p-nitroaniline [Asif-Ullah 2006]; Suc-Ala-Ala-Pro-Leu-p-nitroanilide + H2O -> Suc-Ala-Ala-Pro-Leu + p-nitroaniline [Asif-Ullah 2006]; Suc-Ala-Ala-Pro-Phe-p-nitroanilide + H2O -> Suc-Ala-Ala-Pro-Phe + p-nitroaniline [Asif-Ullah 2006]
Inhibitors (-) in Cucumis trigonus: no inhibition by EDTA, pepstatin or cysteine protease inhibitors [Asif-Ullah 2006]; Phenylmethylsulfonylfluoride (strong inhibition) [Asif-Ullah 2006]
Specific activity in Cucumis trigonus: 1500 µmol/min/mg (cell extract, casein substrate) [Asif-Ullah 2006]; 3155 µmol/min/mg (after 2.0fold purification, casein substrate) [Asif-Ullah 2006]; 9742 µmol/min/mg (after 6.5fold purification, casein substrate) [Asif-Ullah 2006]
Molecular weight in Cucumis trigonus: 67000 Da (SDS-PAGE) [Asif-Ullah 2006]
pH optimum in Cucumis trigonus: 11 [Asif-Ullah 2006]
Temperature optimum in Cucumis trigonus: 70 °C [Asif-Ullah 2006]
pH stability in Cucumis trigonus: 4-10 (more than 80% of the initial activity after 20 h of incubation at 35°C between pH 4.0 and 10.0, rapid activity loss at pH 2 or pH 12 for 20 h at 35°C, casein substrate) [Asif-Ullah 2006]
Thermal stability in Cucumis trigonus: 20-70 °C (between 20°C and 65°C for 1 h more than 90% activity, 2.5fold and 5fold higher stability at 70°C compared to the activities at 37°C and 20°C, respectively, activity rapidly decreases at temperatures higher than 80°C) [Asif-Ullah 2006]
Purification in Cucumis trigonus: DEAE-Sepharose chromatography, CM-Sepharose chromatography and ammonium sulfate precipitation [Asif-Ullah 2006]
Application in Cucumis trigonus: nutrition (meat tenderizer) [Asif-Ullah 2006]
Names used in Cucumis trigonus: cucumisin homologue (belongs to the serine protease family) [Asif-Ullah 2006]

Protein in Glycine max: (L.) Merrill [He 2007]; Q9ZTT3 [Tan-Wilson 2012]
Natural substrates and products in Glycine max: beta-conglycinin storage protein + H2O -> ? [Tan-Wilson 2012]
Substrates and products in Glycine max: subtilisin-like serine protease initiating proteolysis of seed storage proteins during germination and early seedling growth [He 2007]; KVEKEESEE + H2O -> KVEKE + ESEE [Tan-Wilson 2012]
KM in Glycine max: 2.3 mM for KVEKEESEE (pH and temperature not specified in the publication) [Tan-Wilson 2012]
kcat/KM in Glycine max: 0.14 mM-1 s-1 for KVEKEESEE (pH and temperature not specified in the publication) [Tan-Wilson 2012]
Specific activity in Glycine max: activity during seed germination, activity also determined in two stages of protein storage vacuole development during seed maturation, acidic conditions for activity required, acridine orange used as an indicator of acidic compartments, enzyme activity determined in relation to staining intensities of major storage proteins [He 2007]
Localisation in Glycine max: vacuole (protein storage vacuoles in parenchyma cells of seedling cotyledons and maturing seeds) [He 2007]
Source tissue in Glycine max: cotyledon (parenchyma cells of, detected by immunoelectron microscopy) [He 2007]
Molecular weight in Glycine max: 70000 Da (SDS-PAGE) [He 2007]
pH optimum in Glycine max: 4 (optimum ranges between 3.5 and 4.5) [He 2007]
pH range in Glycine max: 3.5-7 (activity known to decrease precipitously at pH values above the optimum pH range between 3.5 and 4.5, 10-20% activity retained at pH 6 and up to 10% activity retained at pH 7.0) [He 2007]
Purification in Glycine max: gel filtration, SDS-PAGE [He 2007]
Application in Glycine max: analysis (subcellular localization of protease C1 and pH conditions in protein storage vacuoles in parenchyma cells of seedling cotyledons and maturing seeds examined) [He 2007]
Names used in Glycine max: cucumisin [He 2007]; soybean protease C1 [He 2007]; protC1 [Tan-Wilson 2012]; protease C1 [Tan-Wilson 2012]

References:
[Asif-Ullah 2006] Asif-Ullah, M.; Kim, K.S.; Yu, Y.G. Purification and characterization of a serine protease from Cucumis trigonus Roxburghi (2006), Phytochemistry, 67, 870-875.
[He 2007] He, F.; Huang, F.; Wilson, K.A.; Tan-Wilson, A. Protein storage vacuole acidification as a control of storage protein mobilization in soybeans (2007), J. Exp. Bot., 58, 1059-1070.
[Tan-Wilson 2012] Tan-Wilson, A.; Bandak, B.; Prabu-Jeyabalan, M. The PA domain is crucial for determining optimum substrate length for soybean protease C1: structure and kinetics correlate with molecular function (2012), Plant Physiol. Biochem., 53, 27-32.